# ATP:thiamine diphosphotransferase
KEGG reaction R00619

## Equation
ATP + Thiamine <=> AMP + Thiamin diphosphate

## Compounds
ATP (C00002, C10H16N5O13P3)
AMP (C00020, C10H14N5O7P)
Thiamin diphosphate (C00068, C12H19N4O7P2S)
Thiamine (C00378, C12H17N4OS)

## Substrate-product pairs
ATP / AMP (RC00002)
Thiamin diphosphate / Thiamine (RC00017)

## Pathways
Thiamine metabolism (map00730)
Metabolic pathways (map01100)
Biosynthesis of cofactors (map01240)

## Modules
Thiamine biosynthesis, plants, AIR (+ NAD+) => TMP/thiamine/TPP (M00897)
Thiamine biosynthesis, pyridoxal-5P => TMP/thiamine/TPP (M00898)

## Enzymes
thiamine diphosphokinase (EC 2.7.6.2)

## Orthologs
thiamine pyrophosphokinase (thiN, TPK1, K00949): human TPK1; budding yeast THI80; Arabidopsis TPK1, TPK2

## Cross-references
RHEA: 11579
